Regulator: AEBP2 (AE binding protein 2)
Species: Homo sapiens
Database: CollecTRI2
Regulator class: DNA-binding transcription factor
Content: signed links from curated resources and from text mining of abstracts (ExTRI2); counts in brackets are statements of an increase or a decrease

Activated targets (1):
- PRDM9 (PR/SET domain 9): ExTRI2; PMID 15225548

Repressed targets (2):
- FABP4 (fatty acid binding protein 4): ExTRI2, GOA (0 up, 3 down); PMID 10329662
- SLC4A1 (solute carrier family 4 member 1 (Diego blood group)): ExTRI2; PMID 10329662

Targets with no sign in the literature, given a positive sign by the database's default rules (3):
- JARID2 (jumonji and AT-rich interaction domain containing 2): ExTRI2; PMID 25451679
- SNAI2 (snail family transcriptional repressor 2): ExTRI2; PMID 25451679
- TFAP2A (transcription factor AP-2 alpha): ExTRI2; PMID 11152631
